(11Z)-hexadec-11-enoyl-CoA conjugase
EC 1.14.19.15
Class: Oxidoreductases > Acting on paired donors, with incorporation or reduction of molecular oxygen > With oxidation of a pair of donors resulting in the reduction of O2 to two molecules of water
Systematic name: (11Z)-hexadec-11-enoyl-CoA,reduced acceptor:oxygen 10,13-allylic oxidase (10E,12E-forming)
Also called: Bmpgdesat1 (gene name)

Reaction
* (11Z)-hexadec-11-enoyl-CoA + reduced acceptor + O2 = (10E,12Z)-hexadeca-10,12-dienoyl-CoA + acceptor + 2 H2O

Reactions in KEGG
* (11Z)-Hexadec-11-enoyl-CoA + Reduced acceptor + Oxygen <=> (10E,12Z)-Hexadeca-10,12-dienoyl-CoA + Acceptor + 2 H2O (R11004)

Substrates
* (11Z)-hexadec-11-enoyl-CoA; reduced acceptor; O2

Products
* (10E,12Z)-hexadeca-10,12-dienoyl-CoA; acceptor; H2O

Comment
* The enzyme, characterized from the silk moth Bombyx mori, catalyses a step in the pathway for the biosynthesis of bombykol, a sex pheromone produced by the moth. The enzyme converts a single cis double bond at position 11 of (11Z)-hexadec-11-enoyl-CoA into conjugated 10 trans and 12 cis double bonds. Prior to catalysing this reaction, the enzyme catalyses the introduction of the cis bond in position 11 (cf. EC 1.14.19.5, acyl-CoA 11-desaturase).

Orthologs
* (11Z)-hexadec-11-enoyl-CoA conjugase (DESAT1, K21709)

History
* EC 1.14.19.15 created 2015

References
* Moto K et al. Involvement of a bifunctional fatty-acyl desaturase in the biosynthesis of the silkmoth, Bombyx mori, sex pheromone. Proc Natl Acad Sci U S A 101:8631-6 (2004) PMID:15173596
